Riboflavin biosynthesis in Rhodospirillum rubrum (strain ATCC 11170 / ATH 1.1.1 / DSM 467 / LMG 4362 / NCIMB 8255 / S1)

Class: Cofactor biosynthesis

Sub-pathway: 2-hydroxy-3-oxobutyl phosphate from D-ribulose 5-phosphate
Step 1 of 1: 3,4-dihydroxy-2-butanone 4-phosphate synthase, gene ribB (Rru_A2197), UniProt Q2RS98, EC 4.1.99.12
  D-ribulose 5-phosphate = (2S)-2-hydroxy-3-oxobutyl phosphate + formate + H(+) [RHEA:18457]
  Cofactors: Mg(2+), Mn(2+)
  Evidence for the pathway: by sequence model
